MNXR148691: D-alanine:alanyl-poly(glycerolphosphate) ligase (ADP-forming)

Reaction: D-alanine (MNXM1105731) + ATP (MNXM3) + Alanyl-poly(glycerolphosphate) (MNXM739541) = H(+) (MNXM1) + ADP (MNXM40333) + D-alanyl-L-alanyl poly(glycerol phosphate) (MNXM736995) + phosphate (MNXM9)
Mass and charge balanced.
EC numbers: 6.3.2.16 (D-alanine--alanyl-poly(glycerolphosphate) ligase)

The same reaction in each source database:
- KEGG R04369 (D-alanine:alanyl-poly(glycerolphosphate) ligase (ADP-forming)): ATP + D-Alanine + Alanyl-poly(glycerolphosphate) <=> ADP + Orthophosphate + D-Alanyl-alanyl-poly(glycerolphosphate)
